gypsogenate (cpd38040) in ModelSEED biochemistry

formula C30H44O5, charge -2; SMILES CC1(C)CC[C@]2(C(=O)[O-])CC[C@]3(C)C(=CC[C@@H]4[C@@]5(C)CC[C@H](O)[C@@](C)(C(=O)[O-])[C@@H]5CC[C@]43C)[C@@H]2C1; InChIKey PAIBKVQNJKUVCE-JUENUIDLSA-L

Synonyms: (3beta)-3-hydroxyolean-12-ene-23,28-dioate; 3beta-hydroxyolean-12-ene-23,28-dioate

ChEBI 140468

Formed in:
- 3 O2 + Caryophyllin + 3 reduced [NADPH--hemoprotein reductase] <=> 4 H2O + 4 H+ + gypsogenate + 3 oxidized [NADPH--hemoprotein reductase] (rxn54106)
- O2 + Gypsogenin + reduced [NADPH--hemoprotein reductase] <=> H2O + 2 H+ + gypsogenate + oxidized [NADPH--hemoprotein reductase] (rxn54109)
Consumed in:
- UDP-glucose + gypsogenate <=> UDP + gypsogenate 28-beta-D-glucoside (rxn56092)